Reaction: CO2 (MNXM13) + itaconate (MNXM1747) = H(+) (MNXM1) + trans-aconitate (MNXM728255)
Mass and charge balanced.

The same reaction in each source database:
- KEGG: trans-Aconitate <=> Itaconate + CO2
- MetaCyc: trans-aconitate + H+ => itaconate + CO2
- Rhea: trans-aconitate + H(+) = itaconate + CO2
- ModelSEED: H+ + trans-Aconitate = CO2 + Itaconate

Names: trans-aconitate decarboxylase
EC numbers: 4.1.1.113 (trans-aconitate decarboxylase); 4.1.1.z
Source identifiers: KEGG R11749, MetaCyc RXN-19902, Rhea 57728, ModelSEED rxn40604
MetaNetX MNXR170978
